laxiflorin E
Homo sapiens, Comparative Toxicogenomics Database, MeSH C465087

Effects on cell and tissue processes:
- laxiflorin E results in decreased cellular metabolic process, in Urinary Bladder, Cell Line, Tumor (PMID 12094297)
- laxiflorin E results in decreased cellular metabolic process, in K562 Cells (PMID 12094297)
